MNXR131209: beta-glucosidase

Reaction: 4-Methylumbelliferyl-beta-D-fucopyranoside + H2O = 4-methylumbelliferone + beta-D-fucose
Mass and charge balanced.
Compounds:
- 4-Methylumbelliferyl-beta-D-fucopyranoside (MNXM166435; sabiorkM:27541), C16H18O7, charge 0, SMILES CC1=CC(=O)OC2=C1C=CC(O[C@@H]1O[C@H](C)[C@H](O)[C@H](O)[C@H]1O)=C2
- H2O (WATER; mnx:WATER), H2O, charge 0, SMILES [H]O[H]
- 4-methylumbelliferone (MNXM3866; chebi:17224), C10H8O3, charge 0, SMILES CC1=CC(=O)OC2=C1C=CC(O)=C2
- beta-D-fucose (MNXM7115; chebi:27442), C6H12O5, charge 0, SMILES C[C@H]1O[C@@H](O)[C@H](O)[C@@H](O)[C@H]1O
EC numbers: 3.2.1.21 (beta-glucosidase)

The same reaction in each source database:
- SABIO-RK 12303: H2O + 4-Methylumbelliferyl-beta-D-fucopyranoside = beta-D-Fucose + 4-Methylumbelliferone
